# BUD13
Organism: Homo sapiens
Identifier: Q9BRD0
Protein name: BUD13 homolog

Regulation collected from pathway and interaction resources:
Signalling regulators without a cited paper, each acts on BUD13: CHEK1 [HPRD, PhosphoSite, iPTMnet]
Phosphorylation at Ser18 by CHEK1 [HPRD, PhosphoSite]
Binding partners, no direction known: GPKOW [HINT, HuRI, IntAct, Lit-BM-17; PMID 33961781, 22365833, 25416956, 31515488, 32296183]; RBMX2 [HINT, IntAct, Lit-BM-17; PMID 29360106, 29361316, 33243851, 33509932, 33961781, 22365833]

Intercellular roles and location: intracellular